Advances in cell death mechanisms involved in viral myocarditis
Advances in cell death mechanisms involved in viral myocarditis. Yang Yang, et al. Front Cardiovasc Med. 2022;9:968752. PMC9395613, F2

Regulation of CVB3 and autophagy in VMC. CVB3 infection triggers the formation of autophagosomes and uses the autophagosomal pathway for replication. CVB3 infection in cardiomyocytes activated calpain and increased. The inhibition of calpain activity led to the accumulation of LC3-II protein expression, impairing the autophagic flux. AT1 and AT2 regulate cardiomyocyte autophagy activity by propagating viral replication, thus triggering autophagic cell death. CVB3 might directly or indirectly induce autophagy via the AMPK/MEK/ERK and Ras/Raf/MEK/ERK signaling pathways. CVB3 inhibits the fusion of lysosomes with autophagosomes. CVB3 specifically targets the SNARE protein SNAP29 and the adaptor protein PLEKHM1, both of which regulate autophagosome fusion, for cleavage through the catalytic activity of viral proteinase 3C; this process ultimately impairs the formation of SNARE complexes. The release of proinflammatory cytokines also participates in the cardiac fibroblasts caused by CVB3 infection, and the downregulation of autophagy suppresses them. CVB3, coxsackievirus B3; VMC, viral myocarditis; LC3, light chain 3; AT1 and AT2, Type I and II angiotensin II receptors.
